A glycan

Properties
Composition: (UDP-Gal)1

Reactions
this glycan + G00102 <=> UDP + G00103 (R05903, EC 2.4.1.-)
this glycan + Tn antigen <=> UDP + Thomsen-Friedenreich antigen (R05908, EC 2.4.1.122)
this glycan + G00154 <=> UDP + G00155 (R05926, EC 2.4.1.133)
this glycan + G00155 <=> UDP + G00156 (R05927, EC 2.4.1.134)
this glycan + GM2 <=> UDP + GM1 (R05941, EC 2.4.1.62)
this glycan + GD2 <=> UDP + GD1b (R05948, EC 2.4.1.62)
this glycan + GT2 <=> UDP + GT1c (R05953, EC 2.4.1.62)
this glycan + GA2 <=> UDP + Asialo-GM1 (R05956, EC 2.4.1.62)
this glycan + Lactosylceramide <=> UDP + Globotriaosylceramide (R05960, EC 2.4.1.228)
this glycan + Globoside <=> UDP + Galactosylgloboside (R05964, EC 2.4.1.-)
this glycan + Lc3Cer <=> UDP + Paragloboside (R05977, EC 2.4.1.275, 2.4.1.-)
this glycan + Paragloboside <=> UDP + IV3Gala-nLc4-Cer (R05978, EC 2.4.1.87)
2 this glycan + Core fucose <=> 2 UDP + G00017 (R05989, EC 2.4.1.38)
this glycan + Lc3Cer <=> UDP + Lc4Cer (R06006, EC 2.4.1.86)
this glycan + G00077 <=> UDP + iso-nLc8Cer (R06021, EC 2.4.1.-)
this glycan + IV2Fuc-nLc4Cer <=> UDP + Type II B antigen (R06029, EC 2.4.1.37)
this glycan + nLc5Cer <=> UDP + nLc6Cer (R06033, EC 2.4.1.-)
this glycan + N-Acetyl-D-glucosamine <=> N-Acetyllactosamine + UDP (R06055, EC 2.4.1.90)
this glycan + D-Glucose <=> Lactose + UDP (R06067, EC 2.4.1.22)
this glycan + nLc7Cer <=> UDP + nLc8Cer (R06097, EC 2.4.1.-)
Sucrose + this glycan <=> Planteose + UDP (R06130, EC 2.4.1.167)
N-Acetyllactosamine + this glycan <=> Linear B type 2 trisaccharide + UDP (R06145, EC 2.4.1.87)
this glycan + IV2Fuc-Lc4Cer <=> UDP + Type IB glycolipid (R06168, EC 2.4.1.37)
this glycan + Lc4Cer <=> UDP + G00038 (R06169, EC 2.4.1.87)
this glycan + VI2Fuc-nLc6 <=> UDP + G00083 (R06190, EC 2.4.1.37)
this glycan + G00072 <=> UDP + G00073 (R06192, EC 2.4.1.-)
this glycan + Type II A antigen <=> UDP + Gal-TypeIIA glycolipid (R06198, EC 2.4.1.-)
this glycan + G10534(n) <=> G10534(n+1) + UDP (R06210)
this glycan + myo-Inositol <=> UDP + Galactinol (R06214, EC 2.4.1.123)
Galactosylceramide + this glycan <=> Galabiosylceramide + UDP (R06234, EC 2.4.1.-)
Glucosylceramide + this glycan <=> Lactosylceramide + UDP (R06276, EC 2.4.1.274)
this glycan + N-Acylsphingosine <=> UDP + Galactosylceramide (R06277, EC 2.4.1.47)
this glycan + G00025 <=> UDP + G11136 (R07617, EC 2.4.1.-)
this glycan + G00031 <=> UDP + G00032 (R07628, EC 2.4.1.-)
this glycan + G13053 <=> UDP + G13054 (R09299, EC 2.4.1.-)
this glycan + G10770 <=> UDP + G13057 (R09320, EC 2.4.1.-)
this glycan + Lactosylceramide <=> UDP + iGb3-Cer (R11320, EC 2.4.1.87)
this glycan + Paragloboside <=> UDP + IV4Gala-nLc4-Cer (R11375, EC 2.4.1.228)
this glycan + Globoside <=> UDP + IV4-alpha-Gal-Gb4Cer (R11376, EC 2.4.1.228)
this glycan + NORint <=> UDP + NOR2 antigen (R11377, EC 2.4.1.228)
this glycan + di-trans,poly-cis-Undecaprenyl phosphate <=> UDP + Und-P-Gal (R12814)
this glycan + alpha-Glc-DAG <=> UDP + GalGlc-DAG (R12903, EC 2.4.1.-)
Globo-H + this glycan <=> Globo-B + UDP (R13172, EC 2.4.1.37)
this glycan + G13350 <=> UDP + G13351 (R13391, EC 2.4.1.62)

Pathways
Teichoic acid biosynthesis (map00552)

Networks
N-Glycan biosynthesis (nt06015)

The glycan described above: UDP-D-galactose
KEGG glycan G10609
Also called: UDP-galactose; Uridene diphosphate galactose; UDP-alpha-D-galactose; (UDP-Gal)1

Comment
Same as: C00052
